Data on one enzyme class from the literature (BRENDA) (part 2 of 2)
Reaction: dimethylallyl diphosphate + adenine37 in tRNA = diphosphate + N6-dimethylallyladenine37 in tRNA
Substrates and products in Arabidopsis thaliana: dimethylallyl diphosphate + adenine37 in tRNA -> diphosphate + N6-dimethylallyladenine37 in tRNA [Golovko 2002, Miyawaki 2006]
Source tissue in Arabidopsis thaliana: seed [Golovko 2002]; ubiquitous expression, highest in proliferating tissue [Miyawaki 2004]; plant [Miyawaki 2006]
Substrates and products in Agrobacterium tumefaciens: dimethylallyl diphosphate + adenine37 in tRNA -> diphosphate + N6-dimethylallyladenine37 in tRNA [Gray 1996]
Variants in Agrobacterium tumefaciens: deletion mutant: no enzyme activity, no release of isopentenyladenine into extracellular medium [Gray 1996]
Cloning in Agrobacterium tumefaciens: expressed in Petunia hybrida under control of the flowerspecific Arabidopsis AP3 promoter [Verdonk 2008]; expressed in transgenic Nicotiana tabacum cv. Wisconsin 38, transcripts are found in leaves and stem but not in root [Ma 2009]
Application in Agrobacterium tumefaciens: agriculture (production of ornamental crops with large flowers and crop species with larger fruit) [Verdonk 2008]; biotechnology (production of ornamental crops with large flowers and crop species with larger fruit) [Verdonk 2008]
Substrates and products in Lactobacillus acidophilus: dimethylallyl diphosphate + adenine37 in tRNA -> diphosphate + N6-dimethylallyladenine37 in tRNA [Holtz 1975]; dimethylallyl diphosphate + adenosine 37 in tRNA -> N6-(dimethylallyl)adenosine37 in tRNA + diphosphate [Holtz 1975]
Metals and ions in Lactobacillus acidophilus: Mg2+ (required) [Holtz 1975]; Mg2+ (5-7 mM) [Holtz 1975]
KM in Lactobacillus acidophilus: 0.003 mM for DELTA2-isopentenyl diphosphate [Holtz 1975]; 0.013 mM for adenosine 37 in tRNA (from Lactobacillus) [Holtz 1975]
pH optimum in Lactobacillus acidophilus: 7.5-8 [Holtz 1975]
Purification in Lactobacillus acidophilus: partial [Holtz 1975]
Expression in Malus hupehensis: up-regulated (nitrate treatment of roots and leaves enhances amount of mRNA significantly) [Peng 2008]
Source tissue in Malus hupehensis: leaf [Peng 2008]; root (only a tenth compared with leaves) [Peng 2008]; stem (only a fifth compared with leaves) [Peng 2008]
Molecular weight in Malus hupehensis: 37300 Da (calculated) [Peng 2008]
Substrates and products in Physcomitrium patens: dimethylallyl diphosphate + adenine37 in tRNA => diphosphate + N6-dimethylallyladenine37 in tRNA [Yevdakova 2007]
Localisation in Physcomitrium patens: chloroplast [Yevdakova 2007]
Molecular weight in Physcomitrium patens: 62000 Da (calculated from amino acid sequence) [Yevdakova 2007]
Cloning in Physcomitrium patens: expressed in Saccharomyces cerevisiae strain MT-8 [Yevdakova 2007]
Purification in Physcomitrium patens: DEAE-cellulose chromatography [Yevdakova 2007]
Substrates and products in Salmonella enterica subsp. enterica serovar Typhimurium: dimethylallyl diphosphate + A37 nucleoside -> N6-(D2-isopentenyl)adenine + diphosphate [Kaminska 2007]; dimethylallyl diphosphate + adenine37 in tRNA -> diphosphate + N6-dimethylallyladenine37 in tRNA [Kaminska 2007]
Natural substrates and products in Caenorhabditis elegans: dimethylallyl diphosphate + adenine37 in tRNA -> diphosphate + N6-dimethylallyladenine37 in tRNA (regulates global physiology by unknown mechanisms) [Lemieux 2001]
Substrates and products in Caenorhabditis elegans: dimethylallyl diphosphate + adenine37 in tRNA -> diphosphate + N6-dimethylallyladenine37 in tRNA [Lemieux 2001]
Localisation in Caenorhabditis elegans: mitochondrion [Lemieux 2001]
Natural substrates and products in Humulus lupulus: dimethylallyl diphosphate + adenine37 in tRNA => diphosphate + N6-dimethylallyladenine37 in tRNA [Chu 2010]
Crystal structure in Humulus lupulus: The crystal structure of the AIPT-ATP complex from Humulus lupulus is similar to the previous structures of Agrobacterium AIPT and yeast tRNA-IPT. The enzyme is structurally homologous to the NTP-binding kinase family of proteins but forms a solvent-accessible channel that binds to the donor substrate dimethylallyl diphosphate, which is directed toward the acceptor substrate ATP/ADP. [Chu 2010]
Cloning in Humulus lupulus: overexpressed as a N-terminal hexahistidine tag protein in Escherichia coli BL21 (DE3) [Chu 2010]
Natural substrates and products in Salmonella enterica ATCC 700720: dimethylallyl diphosphate + adenine37 in tRNA -> diphosphate + N6-dimethylallyladenine37 in tRNA [Subedi 2015]
Substrates and products in Salmonella enterica ATCC 700720: dimethylallyl diphosphate + adenine37 in tRNATrp -> diphosphate + N6-dimethylallyladenine37 in tRNATrp (isopentenylaion of the A37 within the ACSLTrp sequence, detailed spectrometrical reaction analysis, overview) [Subedi 2015]; the minimal substrate for bacterial MiaA is the anticodon stem loop (ACSL) of targeted tRNA molecules [Subedi 2015]
Cloning in Nostoc sp. PCC 7120 = FACHB-418: expression in Escherichia coli [Frebortova 2017]

Enzyme: EC 2.5.1.75: tRNA dimethylallyltransferase.
Protein in Arabidopsis thaliana: IPT2 (Q9ZUX7) [Golovko 2002]; isoforms IPT2, IPT9 [Miyawaki 2004]; studied in [Miyawaki 2006]
Names used in Arabidopsis thaliana: IPT2 [Miyawaki 2004, Miyawaki 2006]; IPT9 [Miyawaki 2004, Miyawaki 2006]; tRNA IPT [Miyawaki 2006]; tRNA isopentenyltransferase [Miyawaki 2006]
Protein in Agrobacterium tumefaciens: studied in [Gray 1996, Verdonk 2008, Ma 2009]
Names used in Agrobacterium tumefaciens: IPT [Verdonk 2008, Ma 2009]; isopentenyltransferase [Verdonk 2008]; isopentenyl transferase [Ma 2009]
Protein in Lactobacillus acidophilus: ATCC 4963 [Holtz 1975]
Protein in Malus hupehensis: studied in [Peng 2008]
Names used in Malus hupehensis: IPT [Peng 2008]; isopentenyltransferase [Peng 2008]; MhIPT3 (putative isopentenyltransferase from Malus hupehensis) [Peng 2008]
Protein in Physcomitrium patens: IPT1 (A4ZZA3) [Yevdakova 2007]
Names used in Physcomitrium patens: tRNA-IPT1 [Yevdakova 2007]
Protein in Salmonella enterica subsp. enterica serovar Typhimurium: miaA (P37724) [Kaminska 2007]
Names used in Salmonella enterica subsp. enterica serovar Typhimurium: dimethylallyl(D2-isopentenyl) diphosphate:tRNA transferase [Kaminska 2007]; MiaA [Kaminska 2007]; prenyltransferase [Kaminska 2007]
Protein in Caenorhabditis elegans: studied in [Lemieux 2001]
Protein in Humulus lupulus: AIPT (Q5GHF7) [Chu 2010]
Protein in Salmonella enterica ATCC 700720: miaA (P37724) (gene miaA) [Subedi 2015]
Protein in Nostoc sp. PCC 7120 = FACHB-418: miaA (Q8YLN2) [Frebortova 2017]
Names used in Nostoc sp. PCC 7120 = FACHB-418: alr5266 [Frebortova 2017]; NoIPT2 [Frebortova 2017]

References:
[Holtz 1975] Holtz, J.; Klämbt, D. tRNA isopentenyltransferase from Lactobacillus acidophilus ATCC 4963 (1975), Hoppe-Seyler's Z. Physiol. Chem., 356, 1459-1464.
[Golovko 2002] Golovko, A.; Sitbon, F.; Tillberg, E.; Nicander, B. Identification of a tRNA isopentenyltransferase gene from Arabidopsis thaliana (2002), Plant Mol. Biol., 49, 161-169.
[Gray 1996] Gray, J.; Gelvin, S.B.; Meilan, R.; Morris, R.O. Transfer RNA is the source of extracellular isopentenyladenine in a Ti-plasmidless strain of Agrobacterium tumefaciens (1996), Plant Physiol., 110, 431-438.
[Lemieux 2001] Lemieux, J.; Lakowski, B.; Webb, A.; Meng, Y.; Ubach, A.; Bussiere, F.; Barnes, T.; Hekimi, S. Regulation of physiological rates in Caenorhabditis elegans by a tRNA-modifying enzyme in the mitochondria (2001), Genetics, 159, 147-157.
[Miyawaki 2004] Miyawaki, K.; Matsumoto-Kitano, M.; Kakimoto, T. Expression of cytokinin biosynthetic isopentenyltransferase genes in Arabidopsis: tissue specificity and regulation by auxin, cytokinin, and nitrate (2004), Plant J., 37, 128-138.
[Yevdakova 2007] Yevdakova, N.A.; von Schwartzenberg, K. Characterisation of a prokaryote-type tRNA-isopentenyltransferase gene from the moss Physcomitrella patens (2007), Planta, 226, 683-695.
[Miyawaki 2006] Miyawaki, K.; Tarkowski, P.; Matsumoto-Kitano, M.; Kato, T.; Sato, S.; Tarkowska, D.; Tabata, S.; Sandberg, G.; Kakimoto, T. Roles of Arabidopsis ATP/ADP isopentenyltransferases and tRNA isopentenyltransferases in cytokinin biosynthesis (2006), Proc. Natl. Acad. Sci. USA, 103, 16598-16603.
[Kaminska 2007] Kaminska, K.H.; Baraniak, U.; Boniecki, M.; Nowaczyk, K.; Czerwoniec, A.; Bujnicki, J.M. Structural bioinformatics analysis of enzymes involved in the biosynthesis pathway of the hypermodified nucleoside ms2io6A37 in tRNA (2007), Proteins Struct. Funct. Bioinform., 70, 1-18.
[Chu 2010] Chu, H.M.; Ko, T.P.; Wang, A.H. Crystal structure and substrate specificity of plant adenylate isopentenyltransferase from Humulus lupulus: distinctive binding affinity for purine and pyrimidine nucleotides (2010), Nucleic Acids Res., 38, 1738-1748.
[Verdonk 2008] Verdonk, J.C.; Shibuya, K.; Loucas, H.M.; Colquhoun, T.A.; Underwood, B.A.; Clark, D.G. Flower-specific expression of the Agrobacterium tumefaciens isopentenyltransferase gene results in radial expansion of floral organs in Petunia hybrida (2008), Plant Biotechnol. J., 6, 694-701.
[Ma 2009] Ma, Q.; Liu, Y. Expression of isopentenyl transferase gene (ipt) in leaf and stem delayed leaf senescence without affecting root growth (2009), Plant Cell Rep., 28, 1759-1765.
[Peng 2008] Peng, J.; Peng, F.; Zhu, C.; Wei, S. Molecular cloning of a putative gene encoding isopentenyltransferase from pingyitiancha (Malus hupehensis) and characterization of its response to nitrate (2008), Tree Physiol., 28, 899-904.
[Subedi 2015] Subedi, B.P.; Corder, A.L.; Zhang, S.; Foss, F.W.; Pierce, B.S. Steady-state kinetics and spectroscopic characterization of enzyme-tRNA interactions for the non-heme diiron tRNA-monooxygenase, MiaE (2015), Biochemistry, 54, 363-376.
[Frebortova 2017] Frebortova, J.; Plihal, O.; Florova, V.; Kokas, F.; Kubiasova, K.; Greplova, M.; Simura, J.; Novak, O.; Frebort, I. Light influences cytokinin biosynthesis and sensing in Nostoc (cyanobacteria) (2017), J. Phycol., 53, 703-714 .